Scheme of the engineered metabolic pathway for the production of 1,2-propanediol and 1-propanol in C
Metabolic pathway engineering for production of 1,2-propanediol and 1-propanol by Corynebacterium glutamicum. Daniel Siebert, et al. Biotechnol Biofuels. 2015;8:91. PMC4478622, F1

Scheme of the engineered metabolic pathway for the production of 1,2-propanediol and 1-propanol in C. glutamicum. Reactions are represented by arrows (preferred direction and cofactors), while dashed lines indicate multiple reaction steps. Genes coding for relevant enzymes are depicted next to the arrows: cg1497, predicted kinase related to dihydroxyacetone kinase; hdpA, dihydroxyacetone phosphate phosphatase (HdpA); fucO, propanediol oxidoreductase/lactaldehyde reductase (FucO); gldA, glycerol dehydrogenase (GldA); ldh, L-lactate dehydrogenase (LdhA); mgsA, methylglyoxal synthase (MgsA); ppdABC, diol dehydratase (PpdABC); yqhD, aldehyde reductase (YqhD). Abbreviations: ADP adenosine diphosphate, ATP adenosine triphosphate, DHA dihydroxyacetone, DHAP dihydroxyacetone phosphate, GAP glyceraldehyde 3-phosphate, PPP pentose phosphate pathway, TCA citric acid cycle, Vit. B 12 vitamin B12

Candidate Homo sapiens genes, from OCR of the figure and alias matching: HDPA, GID4, VIT
